A KEGG ortholog group

Functional classification:
- KEGG Orthology (KO) > Brite Hierarchies > Protein families: metabolism > Peptidases and inhibitors
- Peptidases and inhibitors > Peptidase inhibitors > Family I80

The ortholog described above: iseA protein
KEGG ortholog K23598
Symbol: iseA

Genes in model organisms:
- Bacillus subtilis subsp. subtilis 168: iseA

References:
- Arai R et al. Solution structure of IseA, an inhibitor protein of DL-endopeptidases from Bacillus subtilis, reveals a novel fold with a characteristic inhibitory loop. J Biol Chem 287:44736-48 (2012) PMID:23091053
